AOP from chemical insult to cell death
Adverse outcome pathway 205, AOP-Wiki. Short name: AOP on basal cytotoxicity

Abstract:
Basal cytotoxicity refers to the ability of a chemical substance to damage living cells, in particular by compromising functional and structural features related to general cellular housekeeping. Being a rather comprehensive term, it is not surprising that the pathways leading to basal cytotoxicity are quite generic. Nevertheless, a tentative AOP to basal cytotoxicity could consist of 3 consecutive steps. The first step involves initial cell injury caused by the parent chemical and/or its metabolites. In the second step, a mitochondrial dysfunction takes place as a consequence of the primary insult. This ultimately leads to cell death in the third step.

Events in order:
1. Molecular initiating event: Decompartmentalization [cellular level]
2. Molecular initiating event: Direct mitochondrial inhibition [molecular level]
3. Molecular initiating event: narcosis [cellular level]
4. Key event: Increase, Mitochondrial dysfunction [cellular level]
5. Adverse outcome: Necrosis [tissue level]
6. Adverse outcome: Apoptosis [cellular level]

Causal links:
- Direct mitochondrial inhibition leads to Increase, Mitochondrial dysfunction (adjacent, evidence high)
- Increase, Mitochondrial dysfunction leads to Apoptosis (adjacent, evidence high)
- Decompartmentalization leads to Increase, Mitochondrial dysfunction (non-adjacent, evidence moderate)
- narcosis leads to Increase, Mitochondrial dysfunction (non-adjacent, evidence moderate)
- Increase, Mitochondrial dysfunction leads to Necrosis (non-adjacent, evidence high)

Prototypical stressors: Chemical

Taxa (evidence): Vertebrates (high)
Life stages: Not Otherwise Specified
Sex: Unspecific (high)

Background:
Evaluation of safety is a prerequisite prior introduction of new chemical entities onto the market. Historically, animal testing has formed the basis for such risk assessment exercises. Driven by scientific and ethical constraints, and initiated more than 3 decades ago, however, there is a clear tendency worldwide to increasingly address animal-free methods for this purpose. This has been reinforced by a number of legislative changes over the past few years in the European Union, imposing a ban on animal testing for particular groups of chemicals, in casu in the cosmetics field. This has been followed by other parts of the world, such as in Norway, Israel, India, New Zealand and the state of São Paulo in Brazil. In response to this ubiquitous matter, the scientific community has been urged to develop animal-free methods for evaluating the safety of chemicals, including in vitro and in silico assays, being a research area that is gaining momentum. Interestingly, this has triggered a paradigm shift from classical toxicology, focusing on apical endpoints for toxicity in animal models, to predictive toxicology, relying on information on mechanisms of toxic action.
A major tool adopted in predictive toxicology is the AOP framework, which refers to a conceptual construct that portrays existing knowledge concerning the linkage between a direct molecular initiating event (MIE) and an adverse outcome via a number of key events at a biological level of organization relevant to risk assessment. AOPs can serve several purposes pertinent to non-animal chemical risk assessment, such as read-across methods, integrated approaches to testing and assessment, quantitative structure-activity relationships or the elaboration of prioritization strategies. In fact, AOPs embody a number of proposed frameworks for the implementation of animal-free safety testing of chemicals. Such frameworks typically start with exposure assessment, physico-chemical profiling, read-across and biokinetic evaluation, all which dictate the subsequent selection of in vitro biomarkers and corresponding assays. For many new chemical entities, however, such pre-existing information may be scarce, which thus impedes targeted establishment of an in vitro testing battery. A strategy for setting up basal in vitro cytotoxicity testing of such data-poor chemicals is outlined could be based on the newly proposed generic AOP from chemical insult to cell death.

Domain of applicability:
Being pragmatic tools, the extent of AOP optimization typically depends on the intended use. In this respect, the postulated AOP from chemical insult to cell death may already be considered fit-for-purpose, namely in vitro basal cytotoxicity testing of new chemical entities with non-substantiated toxicological profiles. Such default in vitro toxicity strategy could consist of at least 2 major testing rounds. In a first run, outlined in the present paper, basal cytotoxicity can be tested using a minimum of 2 assays to assess 2 key events. This may imply a number of repetitive runs in itself in order to optimize exposure conditions, in particular the concentration range of the test compound. This could be followed by global toxicogenomics screening, which will provide more insight into the tentative mechanism of action of the test compound. This outcome, together with the result of the first testing run, largely dictates the selection of methods in the second testing run. In fact, the latter rather addresses suspected tissue-specific toxicity, thereby selecting biomarkers and assays that rely on the respective AOPs, such as available for specific types of hepatotoxicity, renal toxicity and neurotoxicity.

Essentiality of the key events:
1. Initial injury
Chemicals can cause direct cell injury through a variety of mechanisms, which may involve a single specific event, such as altered activation of an ion channel (Gennari et al., 2004; Schoonen et al., 2009) or a receptor (Gennari et al., 2004; Houck and Kavlock, 2008). However, a generic AOP from chemical insult to cell death should preferably encompass more general processes that instantly disrupt cellular homeostasis.
A first mechanism in this respect is disturbance of plasma membrane integrity. A prerequisite for performing cellular functionality includes appropriate physical segregation between the extracellular environment and the cytosol, which contributes to selective passage of substances between both compartments. This is accomplished to a large extent by a solid double phospholipid layer. Damage to this plasma membrane induced by chemicals can occur in a number ways, of which accumulation and binding to the phospholipid bilayer, a process called narcosis, is a prominent one (Escher et al., 2002).
A second mechanism relates to interfering with subcellular architectural organization. In order to maintain homeostasis, cellular functions are restricted to specific organelles within the cell, such as the nucleus, where genetic material is stored and processed, or the rough endoplasmic reticulum, taking care of protein synthesis. This so-called compartmentalization may be compromised by chemicals, thereby jeopardizing overall cellular functionality (Eisenbrand et al., 2002; Schoonen et al., 2009).
A third mechanism involves directly negatively affecting cellular energy supplies, in particular by targeting mitochondria. Thus, chemicals may uncouple the mitochondrial respiratory chain, inhibit adenosine triphosphate (ATP) synthesis, damage mitochondrial deoxyribonucleic acid (DNA), interfere with the replication of mitochondrial DNA or decrease the synthesis and stability of mitochondrial transcripts (Jones et al., 2010; Pessayre et al., 2010).
2. Mytochondrial dysfunction
Mitochondria are considered as the fuel stations of the cell. In this context, pyruvate, produced from glucose through the process of glycolysis, is taken up by mitochondria and is transformed to acetylco-enzyme A. In a parallel pathway, fatty acids bound to acetylco-enzyme A enter the mitochondrion, where they are split by successive beta-oxidation cycles, also yielding acetylco-enzyme A. The latter is then converted into carbon dioxide through the tricarboxylic acid cycle. This is associated with the production of nicotinamide adenine dinucleotide (NADH) and flavin adenine dinucleotide. Both are oxidized, whereby electrons are generated that are used to reduce molecular oxygen to water. This reaction, catalyzed by respiratory chain complexes, is coupled with the extrusion of protons from the matrix into the inner membrane space. When energy is needed, the protons re-enter the matrix through ATP synthetase to generate ATP from adenosine diphosphate (Jones et al., 2010; Pessayre et al., 2010).
Being critical and vital, this mitochondrial process inherently is vulnerable, as there are many potential sites for toxic chemicals to act upon. An important one relates to the mitochondrial permeability transition (MPT) pore. This is a complex megachannel that spans across the inner and outer membrane of the mitochondrion and that consists of several proteins, including the voltage-dependent anion channel, adenine nucleotide translocase, cyclophilin D, creatine kinase, hexokinase, the benzodiazepine peripheral receptor and some B-cell lymphoma 2 proteins (Juhaszova et al., 2008; Tsujimoto and Shimizu, 2007). The MPT pore is usually closed, though it can be opened by some xenobiotics. This leads to the release of molecules, such as cytochrome C, into the cytosol, or the uptake of substances, including protons and water, in the mitochondrial matrix. If the MPT pore opens instantly in a large number of mitochondria, severe ATP depletion occurs. This is detrimental for many cellular functions that rely on energy and results in the disequilibrium of critical ion levels, eventually causing necrosis. Alternatively, when the MPT pore only opens in a limited set of mitochondria, unaffected mitochondria continue to produce ATP, while disrupted mitochondria release cytochrome C. This ultimately activates the apoptotic signaling cascade (Jones et al., 2010; Pessayre et al., 2012; Tsujimoto and Shimizu, 2007).
3. Cell death
Apoptosis is a programmed cell death mode that relies on the proteolytic activity of caspases. As such, 2 major apoptotic pathways have been described, namely the extrinsic signaling cascade and the intrinsic pathway. The latter is initiated by stimulating the release of cytochrome C from mitochondria, a process that is controlled by pro-apoptotic and anti-apoptotic B-cell lymphoma 2 proteins. Liberated cytochrome C forms a so-called apoptosome with apoptotic protease activating factor 1, deoxyadenosine triphosphate and procaspase 9. Following activation, the apoptosome triggers caspase 3. In the extrinsic pathway, specific ligands, such as Fas ligand, bind to their corresponding receptors at the cell plasma membrane surface. This induces the recruitment and cleavage of procaspase 8, which in turn activates caspase 3. Fas-expressing cells are classified as either type I or type II based upon the ability of the intrinsic pathway to contribute to the amplification of the caspase cascade activated through the extrinsic pathway. In type I cells, sufficient amounts of caspase 8 are produced through this route and caspase 3 becomes directly activated. By contrast, in type II cells, only minimal quantities of active caspase 8 can be generated and the execution of the apoptotic response requires mitochondrial amplification. In this scenario, caspase 8 activates the pro-apoptotic Bid protein, which then translocates to mitochondria, where it leads to the release of cytochrome C and apoptosome formation. The overall outcome of the apoptotic pathways is the activation of caspase 3, which is the main executor of apoptosis. In fact, caspase 3 cleaves a broad spectrum of cellular proteins, such as cytoskeletal proteins, which gives rise to the typical apoptotic phenotype, involving blebbing, cell shrinkage, cytoplasmic and nuclear condensation, DNA fragmentation and the formation of apoptotic bodies. These apoptotic bodies are rapidly engulfed by neighboring phagocytes and no inflammatory response is induced (Alkhouri et al., 2011, Au et al., 2011; Guicciardi and Gores, 2005; Mahli et al., 2006; Schulze-Bergkamen et al., 2006; St-Pierre and Dufour, 2012).
Necrosis, as opposed to apoptosis, is a rather passive and unorganized process that is caused by a plethora of stress factors. It usually starts with the loss of ion homeostasis, which activates proteases, endonucleases and phospholipases. This generally results in cell swelling, cell lysis and induction of inflammation (Au et al., 2011; Grattagliano et al., 2009; Mahli et al., 2006; Schulze-Bergkamen et al., 2006).

Weight of evidence:
While most of the KERs in the AOP are supported by a plethora of strong evidence, the links between decompartmentalization and mitochondrial impairment as well as between narcosis and mitochondrial impairment are less clear.

Quantitative considerations:
Concentration-response relationships are likely to underlie most KERs in the AOP.

Potential applications:
In case of lack of any pre-existing information on potential toxicity of a test compound towards a specific cell type whatsoever, a general cytotoxicity testing scheme could be set up supported by the proposed generic AOP from chemical insult to cell death. A number of factors related to the selection of the cellular system, cytotoxicity assay and exposure conditions must be considered prior organizing such default in vitro cytotoxicity testing trials. These factors will be discussed in the following sections, with many of them being illustrated by knowledge gained from the use of in vitro systems based on liver, which is one of the most prominent target organs for toxicity.
1. Selection of the cellular system
A prerequisite for reliably predicting human real-life cytotoxicity is the use of an in vitro system in which all critical biological targets, as depicted in the generic AOP from chemical insult to cell death, are phenotypically expressed at an in vivo-like level for the entire testing regime. Human-based in vitro models are obviously strongly preferred, although this may be limited because of ethical, financial and other reasons (Fraczek et al., 2013; Vinken et al., 2012). Human-relevant information can also be obtained to a large extent when addressing systems based on other species, such as rodents. Nevertheless, this may introduce interspecies differences, which should be taken into consideration while interpreting testing results. Such inherent discrepancies between humans and rodents not only apply to tissue-specific (patho)physiological functions, but have been equally reported for seemingly more generic processes, such as inflammation (Seok et al., 2013).
Cytotoxicity sensu stricto is not a cell type-specific process, yet some tissues may be more susceptible to this process than others. As the human body consists of a large repertoire of cell types, the selection of the cellular origin of the in vitro model therefore is another critical parameter. When suspecting major mitochondrial damage induced by the chemical under investigation, one might consider a cell type that is naturally endowed with a high number of mitochondria, such as hepatocytes, myocytes or adipocytes. In most cases, however, a more common type of cell is used, such as fibroblasts.
Because of practical reasons, cell lines are more frequently used compared to primary cells for cytotoxicity testing purposes. Indeed, cell lines foresee a virtually unlimited cell supply, perform better in terms or reproducibility, are less labor-intensive and thus more users-friendly in comparison with most primary cell systems, many of which are prone to rapidly progressing dedifferentiation (Vinken et al., 2012). A number of human and rodent cell lines have been shown sensitive to chemical-induced cytotoxicity, including human embryonic kidney HEK293cells, human T-cell leukemia Jurkat cells, human neuroblastoma SH-SY5Y cells, mouse neuroblastoma N2a cells, mouse embryonic NIH3T3 fibroblasts and rat hepatoma H-4-II-E cells (Shukla et al., 2010). Nevertheless, it should be kept in mind that a majority of cell lines originate from cancers, which implies that they may perform aberrant functionality. This specifically holds true for the biotransformation machinery, which may be defective or even lacking in cell lines, but that may be indispensable for bio-activation or de-activation of chemicals (Fraczek et al., 2013; Vinken et al., 2012). Furthermore, cancer cells display altered cell death potential (Vinken et al., 2014). Regarding the latter, the background level of cell death in the selected in vitro model should be reduced as much as possible, as this may interfere with the testing outcome. This has been exemplified for conventional monolayer cultures primary of rat hepatocytes, which cope with substantial spontaneous apoptosis and necrosis (Vinken et al., 2011).
Whenever possible, it may be advisable to seed cells on small format culture plates (i.e. 96-well plates). This carries a number of advantages, including reduction of cellular and testing material, and thus of overall costs, as well as high-throughput potential. A pivotal factor in this respect is the density at which the cells are seeded, as both too low and too high densities may induce cell death (Qiao and Farrell, 1999). Similarly, the substrata used for cell seeding strongly affect viability. Thus, cultivating cells on an extracellular matrix scaffold promotes attachment and thereby cell survival (Vanhaecke et al., 2004). In the same light, the composition of the cell culture medium is of key importance while setting up cytotoxicity tests. A variety of culture media is commercially available, including Dulbecco’s modiﬁed Eagle’s medium, William’s medium E and Leibovitz’s L15 medium, all which are typically supplemented with a number of additives (Elaut et al., 2005). Among those, several ones counteract spontaneous cell death, such as serum, typically added to increase cell attachment, (Tuschl et al., 2009) and glucocorticosteroids, which positively affect the differentiated cellular phenotype (Bailly-Maitre et al., 2002). As many cytotoxicity tests are based on measuring release of components from cells into the cell culture medium as a function of time following injury, the frequency of cell culture media renewal and, linked to this, the time of sampling should be carefully selected. In this regard, while some cultivation protocols only foresee renewal of cell culture media every 3 days, others, especially those using primary cells, require daily refreshment of the cell culture medium.
2. Selection of cytotoxicity assays
In vitro cytotoxicity testing of chemicals for which no pre-existing toxicologically relevant information is available could rely on the proposed generic AOP from chemical insult to cell death and should include at least 2 assays to test 2 KEs. Given their indispensable role in the initiation and perpetuation of cytotoxicity, mitochondria seem ideal biomarkers of chemical-induced cellular damage. Their activity can be monitored by a number of tests, of which the [3-(4,5-dimethylthiazol-2-yl)-2,5-diphenyltetrazolium bromide] (MTT) assay undoubtedly is the most commonly used one (Mosmann, 1983). The MTT cytotoxicity assay is a colorimetric method based on the ability of viable cells to reduce a yellow tetrazolium salt into a blue insoluble formazan that is retained inside cells. The addition of organic solvents, such as dimethylsulfoxide (DMSO), leads to solubilization of the formed formazan and its release into the culture medium allowing its colorimetric measurement. The mitochondrial enzyme succinate dehydrogenase is responsible for the reduction of the tetrazolium salt to formazan. The ability of cells to reduce MTT provides an indication of mitochondrial integrity and activity, which in turn may be interpreted as a measure of viability and/or cell number. The number of surviving cells is directly proportional to the level of the formazan product created. Typically, IC50 and IC10 values are established in MTT testing, thus concentrations of the test compound that trigger cell death in 50% and 10% of the cultured cells, respectively (Tolosa et al., 2015). A number of other tetrazolium salts, such as 2,3-bis-(2-methoxy-4-nitro-5-sulfophenyl)-2H-tetrazolium-5-carboxanilide, and water-soluble tetrazolium salts can be used for the same purpose (Gomez-Lechon et al., 2010). While setting up cell cultures for MTT testing, colored culture medium additives, such as phenol red, must be avoided, as they can interfere with formazan color development. Furthermore, for some test compounds, including chemicals that may directly reduce tetrazolium salts, the MTT assay is not applicable (Tolosa et al., 2015). A variety of alternative assays can be addressed instead, such as bioluminescent measurement of ATP content and accumulation of the supravital dye neutral red in lysosomes (Babich and Borenfreund, 1987; https://ecvam-dbalm.jrc.ec.europa.eu/methods-and-protocols/protocol/balb-c-3t3-neutral-red-uptake-cytotoxicity-assay-(3t3-nru)-protocol-no.-139/key/p_1527). In fact, the latter, like the MTT test, has been reported to be most sensitive in detecting cytotoxic events (Fotakis and Timbrell, 2006).
A second KE to be tested could be plasma membrane damage. As a consequence of the compromised cell plasma integrity, cytosolic compounds can freely move outside the cell into the cell culture medium. Among those is lactate dehydrogenase (LDH), a stable enzyme that leaks from the cell in relatively high amounts upon cell plasma membrane damage. LDH catalyzes the interconversion of pyruvate and lactate with concomitant interconversion of reduced and oxidized NADH. The consumption of NADH can be spectrophotometrically assessed and serves as a measure that is proportional to LDH activity (Bergmeyer, 1974). A parameter that is routinely used in this context is the LDH index, which is the ratio of LDH activity in the cell culture medium over the total LDH activity (i.e. in cells and in the cell culture medium). Typically, the cut-off is set at 20%, with an LDH index above this value indicating cytotoxicity (Maes et al., 2015). Other cytotoxicity techniques that are based on chemical insults to the plasma membrane surface use reporter dyes that, upon addition to the cell culture medium, move inside of damaged cells, such as propidium iodide and Trypan blue (Gomez-Lechon et al., 2010).
3. Selection of exposure conditions
In quantifying the cytotoxic potential of a chemical, it is important to take into account the relevance of the tested concentrations. Two issues must be considered in this respect, namely the relevant concentration in the in vitro system and its relationship to the in vivo situation. The first issue relates to the biokinetic behaviour of the compound in the in vitro system. The actual concentration causing the toxic effect is not only determined by the amount of the compound added to the cell culture medium divided by the volume thereof (i.e. the nominal concentration). Processes like evaporation, binding to culture devices or cell culture medium constituents, such as proteins, might lead to deviations in the actual cellular exposure concentrations, sometimes even higher than 2 orders of magnitude. This may result in a much lower free concentration in the cell culture medium and consequently a considerable underestimation of the compound’s cytotoxic potential (Kramer et al., 2007). On the other hand, compounds might specifically accumulate in cells or in cellular compartments, including at the outer membrane, thereby leading to a higher narcotic potential. Therefore, these in vitro biokinetic processes are essential in determining the relevance of the in vitro testing conditions (Groothuis et al, 2015; Kramer et al., 2015).
The second issue is the proper translation of the in vitro cytotoxicity results in a risk assessment context (Blaauboer et al., 2012). This is the process of so-called quantitative in vitro-in vivo extrapolation and needs to take into account any differences in the exposure of cells in the in vitro setting as compared to the in vivo situation as well as the in vivo biokinetics (Yoon et al., 2015). For the latter issue, the use of physiologically-based biokinetic modelling is an important tool (Blaauboer, 2010).
In case no information at all is available about the anticipated cytotoxic concentrations, such as to be derived from structural or physico-chemical properties, it is recommend to perform at least 2 testing rounds, each including 3 biological (i.e. different cell batches) and 3 technical (i.e. different wells on a multiwell plate) repeats. In the first run, a minimum of 10 concentrations spread over a broad concentration range (i.e. 1 nM to 10 mM) should be tested. In the second run, the concentration frame should be narrowed down, usually in the µM range, and, if necessary, further fine-tuned in additional testing rounds. Perhaps an even more important aspect of the testing regime includes the time of exposure. For some toxicological responses, critical changes in gene expression patterns are already induced and detectable within 1 hour of exposure of cultured cells to test chemicals and only vary marginally with increasing concentration (Shinde et al., 2015). In most general cytotoxicity testing procedures, however, exposure times between 1 hour and 72 hours are applied, but as holds for concentration, this parameter may also warrant optimization. Furthermore, it is strongly recommended to determine the biokinetics in vitro, such as by measuring the free concentration, for which tools like solid-phase micro-extraction are available (Kramer et al., 2007; Vaes et al., 1997).
Implementation of an appropriate set of controls is of utmost importance for sound interpretation of in vitro cytotoxicity testing results. In a majority of cases, test compounds are not fully soluble in cell culture media and thus require a co-solvent, such as DMSO, ethanol or methanol. While the latter 2 are well known to act as cytotoxicants, DMSO is sometimes added to cell culture media, such as of cultured hepatocytes, because of its beneficial effects on cell functionality. However, DMSO may also cause cell damage. In a recent study, it was found that concentrations of both DMSO and ethanol exceeding 0.5% v/v induce cyototoxicity in cultures of human breast cancer MCF-7 cells, human umbilical vein endothelial cells and mouse RAW264.7 macrophages after 24 hours of exposure as judged on MTT testing (Jamalzadeh et al., 2016). Therefore, it is strictly necessary to include a solvent control in cytotoxicity testing when using such organic liquids to improve the solubility of test compounds. Simultaneously, a positive control must be tested, being a compound known to potentially trigger the biomarker of interest. Tamoxifen has been proven an appropriate positive control in MTT testing (Tolosa et al., 2015) and ATP-based cytotoxicity assays (Shukla et al., 2010), while compounds that harm the cell plasma membrane surface, such as sodium lauryl sulphate, may be applied as positive controls for the LDH leakage assay and reporter dye uptake tests (https://ecvam-dbalm.jrc.ec.europa.eu/methods-and-protocols/protocol/balb-c-3t3-neutral-red-uptake-cytotoxicity-assay-(3t3-nru)-protocol-no.-139/key/p_1527; Maes et al., 2015). Negative controls, although sometimes ignored, are equally important as their positive counterparts. The most obvious negative control is cell culture medium, yet for a number of reasons, it may be advisable to address specific chemicals as true negative controls. Typical negative controls in in vitro cytotoxicity tests are seemingly innocuous molecules, such as mannitol. Complying with Paracelsus’ basic principle stating that the dose makes the poison, however, it should be kept in mind that such apparent harmless chemicals may become toxic in sufficiently high concentrations, being osmotic stress in case of mannitol. Furthermore, care must be taken while adding controls and test compounds to the cell culture medium as well as while handling cell culture plates, since mechanical stress can also cause cytotoxicity. In case of suspected phototoxicity or temperature instability of the test compound, specific incubation measures could be necessary (Coecke et al., 2005; Cooper-Hannan et al., 1999).

References:
Alkhouri, N., Carter-Kent, C., Feldstein, A.E., 2011. Apoptosis in nonalcoholic fatty liver disease: diagnostic and therapeutic implications. Expert. Rev. Gastroenterol. Hepatol. 5, 201-212.
Au, J.S., Navarro, V.J., Rossi, S., 2011. Drug-induced liver injury: its pathophysiology and evolving diagnostic tools. Aliment. Pharmacol. Ther. 34, 11-20.
Babich, H., Borenfreund, E., 1987. Structure-activity relationship (SAR) models established in vitro with the neutral red cytotoxicity assay. Toxicol. In Vitro 1, 3-9.
Bailly-Maitre, B., de Sousa, G., Zucchini, N., Gugenheim, J., Boulukos, K.E., Rahmani, R., 2002. Spontaneous apoptosis in primary cultures of human and rat hepatocytes: molecular mechanisms and regulation by dexamethasone. Cell Death Differ. 9, 945-955.
Bergmeyer, H.U., 1974. Lactate dehydrogenase. In: Methods of enzymatic analysis, (ed. H.U., Bergmeyer), pp. 574-579. New York, USA: Academic Press.
Blaauboer, B.J., 2010. Biokinetic modeling and in vitro-in vivo extrapolations. J. Toxicol. Environ. Health B Crit. Rev. 13, 242-252.
Blaauboer, B.J., Boekelheide, K., Clewell, H.J., Daneshian, M., Dingemans, M.M., Goldberg, A.M., Heneweer, M., Jaworska, J., Kramer, N.I., Leist, M., Seibert, H., Testai, E., Vandebriel, R.J., Yager, J.D., Zurlo, J., 2012. The use of biomarkers of toxicity for integrating in vitro hazard estimates into risk assessment for humans. Altern. Lab. Anim. 29, 411-425.
Coecke, S., Balls, M., Bowe, G., Davis, J., Gstraunthaler, G., Hartung, T., Hay, R., Merten, O.W., Price, A., Schechtman, L., Stacey, G., Stokes, W., 2005. Guidance on good cell culture practice. a report of the second ECVAM task force on good cell culture practice. Altern. Lab. Anim. 33: 261-287.
Cooper-Hannan, R., Harbell, J.W., Coecke, S., Balls, M., Bowe, G., Cervinka, M., Clothier, R., Hermann, F., Klahm, L.K., de Lange, J., Liebsch, M., Vanparys, P., 1999. The principles of good laboratory practice: application to in vitro toxicology studies. Altern. Lab. Anim. 27, 539-577.
Ekwall, B., 1995. The basal cytotoxicity concept. In: Alternative methods in toxicology and the life sciences: the World Congress on Alternatives and Animal Use in the Life Sciences: Education, Researchers, Testing, (eds. A.M., Goldberg, L.F.M., van Zupthen), pp. 721-725. New York, USA: Mary Ann Liebert.
Elaut, G., Vanhaecke, T., Heyden, Y.V., Rogiers, V., 2005. Spontaneous apoptosis, necrosis, energy status, glutathione levels and biotransformation capacities of isolated rat hepatocytes in suspension: effect of the incubation medium. Biochem. Pharmacol. 69, 1829-1838.
Eisenbrand, G., Pool-Zobel, B., Baker, V., Balls, M., Blaauboer, B.J., Boobis, A., Carere, A., Kevekordes, S., Lhuguenot, J.C., Pieters, R., Kleiner, J., 2002. Methods of in vitro toxicology. Food Chem. Toxicol. 40, 193-236.
Escher, B.I., Eggen, R.I., Schreiber, U., Schreiber, Z., Vye, E., Wisner, B., Schwarzenbach, R.P., 2002. Baseline toxicity (narcosis) of organic chemicals determined by in vitro membrane potential measurements in energy-transducing membranes. Environ. Sci. Technol. 36, 1971-1979.
EU, 2003. Directive 2003/15/EC of the European Parliament and of the Council of 27 February 2003 amending Council Directive 76/768/EEC on the approximation of the laws of the Member States relating to cosmetic products, Official Journal of the European Union L066, 26-35.
EU, 2009. Regulation (EC) No. 1223/2009 of the European Parliament and of the Council of 30 November 2009 on Cosmetic Products (recast), Official Journal of the European Union L342, 59-209.
Fotakis, G., Timbrell, J.A., 2006. In vitro cytotoxicity assays: comparison of LDH, neutral red, MTT and protein assay in hepatoma cell lines following exposure to cadmium chloride. Toxicol. Lett. 160, 171-177.
Fraczek, J., Bolleyn, J., Vanhaecke, T., Rogiers, V., Vinken, M., 2013. Primary hepatocyte cultures for pharmaco-toxicological studies: at the busy crossroad of various anti-dedifferentiation strategies. Arch. Toxicol. 87, 577-610.
Gennari, A., van den Berghe, C., Casati, S., Castell, J., Clemedson, C., Coecke, S., Colombo, A., Curren, R., Dal Negro, G., Goldberg, A., Gosmore, C., Hartung, T., Langezaal, I., Lessigiarska, I., Maas, W., Mangelsdorf, I., Parchment, R., Prieto, P., Sintes, J.R., Ryan, M., Schmuck, G., Stitzel, K., Stokes, W., Vericat, J.A., Gribaldo, L., 2004. Strategies to replace in vivo acute systemic toxicity testing: the report and recommendations of ECVAM Workshop 50. Altern. Lab. Anim. 32, 437-459.
Gomez-Lechon, M.J., Lahoz, A., Gombau, L., Castell, J.V., Donato, M.T., 2010. In vitro evaluation of potential hepatotoxicity induced by drugs. Curr. Pharm. Des. 16, 1963-1977.
Grattagliano, I., Bonfrate, L., Diogo, C.V., Wang, H.H., Wang, D.Q., Portincasa, P., 2009. Biochemical mechanisms in drug-induced liver injury: certainties and doubts. World J. Gastroenterol. 15, 4865-4876.
Groothuis, F.A., Heringa, M.B., Nicol, B., Hermens, J.L., Blaauboer, B.J., Kramer, N.I., 2015. Dose metric considerations in in vitro assays to improve quantitative in vitro-in vivo dose extrapolations. Toxicology 332, 30-40.
Guicciardi, M.E., Gores, G.J., 2005. Apoptosis: a mechanism of acute and chronic liver injury. Gut 54, 1024-1033.
Houck, K.A., Kavlock, R.J., 2008. Understanding mechanisms of toxicity: insights from drug discovery research. Toxicol. Appl. Pharmacol. 227, 163-178.
https://aopwiki.org/wiki/index.php/Main_Page (consulted November 2016).
https://ecvam-dbalm.jrc.ec.europa.eu/methods-and-protocols/protocol/balb-c-3t3-neutral-red-uptake-cytotoxicity-assay-(3t3-nru)-protocol-no.-139/key/p_1527 (consulted November 2016).
https://www.epa.gov/chemical-research/toxicity-forecasting (consulted November 2016).
Jamalzadeh, L., Ghafoori, H., Sariri, R., Rabuti, H., Nasirzade, J., Hasani, H., Aghamaali, M.R., 2016. Cytotoxic effects of some common organic solvents on MCF-7, RAW-264.7 and human umbilical vein endothelial cells. Avicenna J. Med. Biochem., e33453.
Jones, D.P., Lemasters, J.J., Han, D., Boelsterli, U.A., Kaplowitz, N., 2010. Mechanisms of pathogenesis in drug hepatotoxicity putting the stress on mitochondria. Mol. Interv. 10, 98-111.
Juhaszova, M., Wang, S., Zorov, D.B., Nuss, H.B., Gleichmann, M., Mattson, M.P., Sollott, S.J., 2008. The identity and regulation of the mitochondrial permeability transition pore: where the known meets the unknown. Ann. N.Y. Acad. Sci. 1123, 197-212.
Kramer, N.I., Van Eijkeren, J.C.H., Hermens, J.L.M., 2007. Influence of albumin on sorption kinetics in solid-phase microextraction: consequences for chemical analyses and uptake processes. Anal. Chem. 79, 6941-6948.
Kramer, N.I., Di Consiglio, E., Blaauboer, B.J., Testai, E., 2015. Biokinetics in repeated-dosing in vitro drug toxicity studies. Toxicol. In Vitro 30, 217-224.
Laquieze, L., Lorencini, M., Granjeiro, J.M., 2015. Alternative methods to animal testing and cosmetic safety: an update on regulations and ethical considerations in Brazil. Appl. In Vitro Toxicol. 1, 243-253.
Maes, M., Vanhaecke, T., Cogliati, B., Yanguas, S.C., Willebrords, J., Rogiers, V., Vinken, M., 2015. Measurement of apoptotic and necrotic cell death in primary hepatocyte cultures. Methods Mol. Biol. 1250, 349-361.
Malhi, H., Gores, G.J., Lemasters, J.J., 2006. Apoptosis and necrosis in the liver: a tale of two deaths? Hepatology 43, S31-S44.
Mosmann, T., 1983. Rapid colorimetric assay for cellular growth and survival: application to proliferation and cytotoxicity assays. J. Immunol. Methods 65, 55-63.
NRC, 2007. Toxicity testing in the 21st century: a vision and a strategy. The National Academies Press, Washington, DC.
Pessayre, D., Mansouri, A., Berson, A., Fromenty, B., 2010. Mitochondrial involvement in drug-induced liver injury. Handb. Exp. Pharmacol. 196, 311-365.
Pessayre, D., Fromenty, B., Berson, A., Robin, M.A., Letteron, P., Moreau, R., Mansouri, A., 2012. Central role of mitochondria in druginduced liver injury. Drug Metab. Rev. 44, 34-87.
Qiao, L., Farrell, G.C., 1999. The effects of cell density, attachment substratum and dexamethasone on spontaneous apoptosis of rat hepatocytes in primary culture. In Vitro Cell. Dev. Biol. Anim. 35, 417-424.
Schoonen, W.G., Westerink, W.M., Horbach, G.J., 2009. High-throughput screening for analysis of in vitro toxicity. EXS 99, 401-452.
Schulze-Bergkamen, H., Schuchmann, M., Fleischer, B., Galle, P.R., 2006. The role of apoptosis versus oncotic necrosis in liver injury: facts or faith? J. Hepatol. 44, 984-993.
Seok, J., Warren, H.S., Cuenca, A.G., Mindrinos, M.N., Baker, H.V., Xu, W., Richards, D.R., McDonald-Smith, G.P., Gao, H., Hennessy, L., Finnerty, C.C., Lopez, C.M., Honari, S., Moore, E.E., Minei, J.P., Cuschieri, J., Bankey, P.E., Johnson, J.L., Sperry, J., Nathens, A.B., Billiar, T.R., West, M.A., Jeschke, M.G., Klein, M.B., Gamelli, R.L., Gibran, N.S., Brownstein, B.H., Miller-Graziano, C., Calvano, S.E., Mason, P.H., Cobb, J.P., Rahme, L.G., Lowry, S.F., Maier, R.V., Moldawer, L.L., Herndon, D.N., Davis, R.W., Xiao, W., Tompkins, R.G., 2013. Genomic responses in mouse models poorly mimic human inflammatory diseases. Proc. Natl. Acad. Sci. U.S.A. 110, 3507-3512.
Shinde, V., Stöber, R., Nemade, H., Sotiriadou, I., Hescheler, J., Hengstler, J., Sachinidis, A., 2015. Transcriptomics of hepatocytes treated with toxicants for investigating molecular Mechanisms underlying hepatotoxicity. Methods Mol. Biol. 1250, 225-240.
Shukla, S.J., Huang, R., Austin, C.P., Xia, M., 2010. The future of toxicity testing: a focus on in vitro methods using a quantitative high-throughput screening platform. Drug Discov. Today 15, 997-1007.
St-Pierre, M.V., Dufour, J.F., 2012. Biomarkers for hepatocellular apoptosis in the management of liver diseases. Curr. Pharm. Biotechnol. 13, 2221-2227.
Tolosa, L., Donato, M.T., Gomez-Lechon, M.J., 2015. General cytotoxicity assessment by means of the MTT assay. Methods Mol. Biol. 1250, 333-348.
Tsujimoto, Y., Shimizu, S., 2007. Role of the mitochondrial membrane permeability transition in cell death. Apoptosis 12, 835-840.
Tuschl, G., Hrach, J., Walter, Y., Hewitt, P.G., Mueller, S.O., 2009. Serum-free collagen sandwich cultures of adult rat hepatocytes maintain liver-like properties long term: a valuable model for in vitro toxicity and drug-drug interaction studies. Chem. Biol. Interact. 181, 124-137.
Vaes, W.H.J., Ramos, E.U., Hamwijk, C., Van Holsteijn, I., Blaauboer, B.J., Seinen, W., Verhaar, H.J.M., Hermens, J.L.M., 1997. Solid phase microextraction as a tool to determine membrane/water partition coefficients and bioavailable concentrations in in vitro systems. Chem. Res. Toxicol. 10, 1067-1072.
Vanhaecke, T., Henkens, T., Kass, G.E., Rogiers, V., 2004. Effect of the histone deacetylase inhibitor trichostatin A on spontaneous apoptosis in various types of adult rat hepatocyte cultures. Biochem. Pharmacol. 68, 753-760.
Vinken, M., Decrock, E., Doktorova, T., Ramboer, E., De Vuyst, E., Vanhaecke, T., Leybaert, L., Rogiers, V., 2011. Characterization of spontaneous cell death in monolayer cultures of primary hepatocytes. Arch. Toxicol. 85, 1589-1596.
Vinken, M., Vanhaecke, T., Rogiers, V., 2012. Primary hepatocyte cultures as in vitro tools for toxicity testing: quo vadis? Toxicol. In Vitro 26, 541-544.
Vinken, M., 2013. The adverse outcome pathway concept: a pragmatic tool in toxicology. Toxicology 312, 158-165.
Vinken, M., Maes, M., Oliveira, A.G., Cogliati, B., Marques, P.E., Menezes, G.B., Dagli, M.L., Vanhaecke, T., Rogiers, V., 2014. Primary hepatocytes and their cultures in liver apoptosis research. Arch. Toxicol. 88, 199-212.
Vinken, M., 2015. Adverse outcome pathways and drug-induced liver injury testing. Chem. Res. Toxicol. 28, 1391-1397.
Yoon, M., Blaauboer, B.J., Clewell, H.J., 2015. Quantitative in vitro to in vivo extrapolation (QIVIVE): an essential element for in vitro-based risk assessment. Toxicology 332, 1-3.
Alkhouri, N., Carter-Kent, C., Feldstein, A.E., 2011. Apoptosis in nonalcoholic fatty liver disease: diagnostic and therapeutic implications. Expert. Rev. Gastroenterol. Hepatol. 5, 201-212.
Au, J.S., Navarro, V.J., Rossi, S., 2011. Drug-induced liver injury: its pathophysiology and evolving diagnostic tools. Aliment. Pharmacol. Ther. 34, 11-20.
Babich, H., Borenfreund, E., 1987. Structure-activity relationship (SAR) models established in vitro with the neutral red cytotoxicity assay. Toxicol. In Vitro 1, 3-9.
Bailly-Maitre, B., de Sousa, G., Zucchini, N., Gugenheim, J., Boulukos, K.E., Rahmani, R., 2002. Spontaneous apoptosis in primary cultures of human and rat hepatocytes: molecular mechanisms and regulation by dexamethasone. Cell Death Differ. 9, 945-955.
Bergmeyer, H.U., 1974. Lactate dehydrogenase. In: Methods of enzymatic analysis, (ed. H.U., Bergmeyer), pp. 574-579. New York, USA: Academic Press.
Blaauboer, B.J., 2010. Biokinetic modeling and in vitro-in vivo extrapolations. J. Toxicol. Environ. Health B Crit. Rev. 13, 242-252.
Blaauboer, B.J., Boekelheide, K., Clewell, H.J., Daneshian, M., Dingemans, M.M., Goldberg, A.M., Heneweer, M., Jaworska, J., Kramer, N.I., Leist, M., Seibert, H., Testai, E., Vandebriel, R.J., Yager, J.D., Zurlo, J., 2012. The use of biomarkers of toxicity for integrating in vitro hazard estimates into risk assessment for humans. Altern. Lab. Anim. 29, 411-425.
Coecke, S., Balls, M., Bowe, G., Davis, J., Gstraunthaler, G., Hartung, T., Hay, R., Merten, O.W., Price, A., Schechtman, L., Stacey, G., Stokes, W., 2005. Guidance on good cell culture practice. a report of the second ECVAM task force on good cell culture practice. Altern. Lab. Anim. 33: 261-287.
Cooper-Hannan, R., Harbell, J.W., Coecke, S., Balls, M., Bowe, G., Cervinka, M., Clothier, R., Hermann, F., Klahm, L.K., de Lange, J., Liebsch, M., Vanparys, P., 1999. The principles of good laboratory practice: application to in vitro toxicology studies. Altern. Lab. Anim. 27, 539-577.
Ekwall, B., 1995. The basal cytotoxicity concept. In: Alternative methods in toxicology and the life sciences: the World Congress on Alternatives and Animal Use in the Life Sciences: Education, Researchers, Testing, (eds. A.M., Goldberg, L.F.M., van Zupthen), pp. 721-725. New York, USA: Mary Ann Liebert.
Elaut, G., Vanhaecke, T., Heyden, Y.V., Rogiers, V., 2005. Spontaneous apoptosis, necrosis, energy status, glutathione levels and biotransformation capacities of isolated rat hepatocytes in suspension: effect of the incubation medium. Biochem. Pharmacol. 69, 1829-1838.
Eisenbrand, G., Pool-Zobel, B., Baker, V., Balls, M., Blaauboer, B.J., Boobis, A., Carere, A., Kevekordes, S., Lhuguenot, J.C., Pieters, R., Kleiner, J., 2002. Methods of in vitro toxicology. Food Chem. Toxicol. 40, 193-236.
Escher, B.I., Eggen, R.I., Schreiber, U., Schreiber, Z., Vye, E., Wisner, B., Schwarzenbach, R.P., 2002. Baseline toxicity (narcosis) of organic chemicals determined by in vitro membrane potential measurements in energy-transducing membranes. Environ. Sci. Technol. 36, 1971-1979.
EU, 2003. Directive 2003/15/EC of the European Parliament and of the Council of 27 February 2003 amending Council Directive 76/768/EEC on the approximation of the laws of the Member States relating to cosmetic products, Official Journal of the European Union L066, 26-35.
EU, 2009. Regulation (EC) No. 1223/2009 of the European Parliament and of the Council of 30 November 2009 on Cosmetic Products (recast), Official Journal of the European Union L342, 59-209.
Fotakis, G., Timbrell, J.A., 2006. In vitro cytotoxicity assays: comparison of LDH, neutral red, MTT and protein assay in hepatoma cell lines following exposure to cadmium chloride. Toxicol. Lett. 160, 171-177.
Fraczek, J., Bolleyn, J., Vanhaecke, T., Rogiers, V., Vinken, M., 2013. Primary hepatocyte cultures for pharmaco-toxicological studies: at the busy crossroad of various anti-dedifferentiation strategies. Arch. Toxicol. 87, 577-610.
Gennari, A., van den Berghe, C., Casati, S., Castell, J., Clemedson, C., Coecke, S., Colombo, A., Curren, R., Dal Negro, G., Goldberg, A., Gosmore, C., Hartung, T., Langezaal, I., Lessigiarska, I., Maas, W., Mangelsdorf, I., Parchment, R., Prieto, P., Sintes, J.R., Ryan, M., Schmuck, G., Stitzel, K., Stokes, W., Vericat, J.A., Gribaldo, L., 2004. Strategies to replace in vivo acute systemic toxicity testing: the report and recommendations of ECVAM Workshop 50. Altern. Lab. Anim. 32, 437-459.
Gomez-Lechon, M.J., Lahoz, A., Gombau, L., Castell, J.V., Donato, M.T., 2010. In vitro evaluation of potential hepatotoxicity induced by drugs. Curr. Pharm. Des. 16, 1963-1977.
Grattagliano, I., Bonfrate, L., Diogo, C.V., Wang, H.H., Wang, D.Q., Portincasa, P., 2009. Biochemical mechanisms in drug-induced liver injury: certainties and doubts. World J. Gastroenterol. 15, 4865-4876.
Groothuis, F.A., Heringa, M.B., Nicol, B., Hermens, J.L., Blaauboer, B.J., Kramer, N.I., 2015. Dose metric considerations in in vitro assays to improve quantitative in vitro-in vivo dose extrapolations. Toxicology 332, 30-40.
Guicciardi, M.E., Gores, G.J., 2005. Apoptosis: a mechanism of acute and chronic liver injury. Gut 54, 1024-1033.
Houck, K.A., Kavlock, R.J., 2008. Understanding mechanisms of toxicity: insights from drug discovery research. Toxicol. Appl. Pharmacol. 227, 163-178.
https://aopwiki.org/wiki/index.php/Main_Page (consulted November 2016).
https://ecvam-dbalm.jrc.ec.europa.eu/methods-and-protocols/protocol/balb-c-3t3-neutral-red-uptake-cytotoxicity-assay-(3t3-nru)-protocol-no.-139/key/p_1527 (consulted November 2016).
https://www.epa.gov/chemical-research/toxicity-forecasting (consulted November 2016).
Jamalzadeh, L., Ghafoori, H., Sariri, R., Rabuti, H., Nasirzade, J., Hasani, H., Aghamaali, M.R., 2016. Cytotoxic effects of some common organic solvents on MCF-7, RAW-264.7 and human umbilical vein endothelial cells. Avicenna J. Med. Biochem., e33453.
Jones, D.P., Lemasters, J.J., Han, D., Boelsterli, U.A., Kaplowitz, N., 2010. Mechanisms of pathogenesis in drug hepatotoxicity putting the stress on mitochondria. Mol. Interv. 10, 98-111.
Juhaszova, M., Wang, S., Zorov, D.B., Nuss, H.B., Gleichmann, M., Mattson, M.P., Sollott, S.J., 2008. The identity and regulation of the mitochondrial permeability transition pore: where the known meets the unknown. Ann. N.Y. Acad. Sci. 1123, 197-212.
Kramer, N.I., Van Eijkeren, J.C.H., Hermens, J.L.M., 2007. Influence of albumin on sorption kinetics in solid-phase microextraction: consequences for chemical analyses and uptake processes. Anal. Chem. 79, 6941-6948.
Kramer, N.I., Di Consiglio, E., Blaauboer, B.J., Testai, E., 2015. Biokinetics in repeated-dosing in vitro drug toxicity studies. Toxicol. In Vitro 30, 217-224.
Laquieze, L., Lorencini, M., Granjeiro, J.M., 2015. Alternative methods to animal testing and cosmetic safety: an update on regulations and ethical considerations in Brazil. Appl. In Vitro Toxicol. 1, 243-253.
Maes, M., Vanhaecke, T., Cogliati, B., Yanguas, S.C., Willebrords, J., Rogiers, V., Vinken, M., 2015. Measurement of apoptotic and necrotic cell death in primary hepatocyte cultures. Methods Mol. Biol. 1250, 349-361.
Malhi, H., Gores, G.J., Lemasters, J.J., 2006. Apoptosis and necrosis in the liver: a tale of two deaths? Hepatology 43, S31-S44.
Mosmann, T., 1983. Rapid colorimetric assay for cellular growth and survival: application to proliferation and cytotoxicity assays. J. Immunol. Methods 65, 55-63.
NRC, 2007. Toxicity testing in the 21st century: a vision and a strategy. The National Academies Press, Washington, DC.
Pessayre, D., Mansouri, A., Berson, A., Fromenty, B., 2010. Mitochondrial involvement in drug-induced liver injury. Handb. Exp. Pharmacol. 196, 311-365.
Pessayre, D., Fromenty, B., Berson, A., Robin, M.A., Letteron, P., Moreau, R., Mansouri, A., 2012. Central role of mitochondria in druginduced liver injury. Drug Metab. Rev. 44, 34-87.
Qiao, L., Farrell, G.C., 1999. The effects of cell density, attachment substratum and dexamethasone on spontaneous apoptosis of rat hepatocytes in primary culture. In Vitro Cell. Dev. Biol. Anim. 35, 417-424.
Schoonen, W.G., Westerink, W.M., Horbach, G.J., 2009. High-throughput screening for analysis of in vitro toxicity. EXS 99, 401-452.
Schulze-Bergkamen, H., Schuchmann, M., Fleischer, B., Galle, P.R., 2006. The role of apoptosis versus oncotic necrosis in liver injury: facts or faith? J. Hepatol. 44, 984-993.
Seok, J., Warren, H.S., Cuenca, A.G., Mindrinos, M.N., Baker, H.V., Xu, W., Richards, D.R., McDonald-Smith, G.P., Gao, H., Hennessy, L., Finnerty, C.C., Lopez, C.M., Honari, S., Moore, E.E., Minei, J.P., Cuschieri, J., Bankey, P.E., Johnson, J.L., Sperry, J., Nathens, A.B., Billiar, T.R., West, M.A., Jeschke, M.G., Klein, M.B., Gamelli, R.L., Gibran, N.S., Brownstein, B.H., Miller-Graziano, C., Calvano, S.E., Mason, P.H., Cobb, J.P., Rahme, L.G., Lowry, S.F., Maier, R.V., Moldawer, L.L., Herndon, D.N., Davis, R.W., Xiao, W., Tompkins, R.G., 2013. Genomic responses in mouse models poorly mimic human inflammatory diseases. Proc. Natl. Acad. Sci. U.S.A. 110, 3507-3512.
Shinde, V., Stöber, R., Nemade, H., Sotiriadou, I., Hescheler, J., Hengstler, J., Sachinidis, A., 2015. Transcriptomics of hepatocytes treated with toxicants for investigating molecular Mechanisms underlying hepatotoxicity. Methods Mol. Biol. 1250, 225-240.
Shukla, S.J., Huang, R., Austin, C.P., Xia, M., 2010. The future of toxicity testing: a focus on in vitro methods using a quantitative high-throughput screening platform. Drug Discov. Today 15, 997-1007.
St-Pierre, M.V., Dufour, J.F., 2012. Biomarkers for hepatocellular apoptosis in the management of liver diseases. Curr. Pharm. Biotechnol. 13, 2221-2227.
Tolosa, L., Donato, M.T., Gomez-Lechon, M.J., 2015. General cytotoxicity assessment by means of the MTT assay. Methods Mol. Biol. 1250, 333-348.
Tsujimoto, Y., Shimizu, S., 2007. Role of the mitochondrial membrane permeability transition in cell death. Apoptosis 12, 835-840.
Tuschl, G., Hrach, J., Walter, Y., Hewitt, P.G., Mueller, S.O., 2009. Serum-free collagen sandwich cultures of adult rat hepatocytes maintain liver-like properties long term: a valuable model for in vitro toxicity and drug-drug interaction studies. Chem. Biol. Interact. 181, 124-137.
Vaes, W.H.J., Ramos, E.U., Hamwijk, C., Van Holsteijn, I., Blaauboer, B.J., Seinen, W., Verhaar, H.J.M., Hermens, J.L.M., 1997. Solid phase microextraction as a tool to determine membrane/water partition coefficients and bioavailable concentrations in in vitro systems. Chem. Res. Toxicol. 10, 1067-1072.
Vanhaecke, T., Henkens, T., Kass, G.E., Rogiers, V., 2004. Effect of the histone deacetylase inhibitor trichostatin A on spontaneous apoptosis in various types of adult rat hepatocyte cultures. Biochem. Pharmacol. 68, 753-760.
Vinken, M., Decrock, E., Doktorova, T., Ramboer, E., De Vuyst, E., Vanhaecke, T., Leybaert, L., Rogiers, V., 2011. Characterization of spontaneous cell death in monolayer cultures of primary hepatocytes. Arch. Toxicol. 85, 1589-1596.
Vinken, M., Vanhaecke, T., Rogiers, V., 2012. Primary hepatocyte cultures as in vitro tools for toxicity testing: quo vadis? Toxicol. In Vitro 26, 541-544.
Vinken, M., 2013. The adverse outcome pathway concept: a pragmatic tool in toxicology. Toxicology 312, 158-165.
Vinken, M., Maes, M., Oliveira, A.G., Cogliati, B., Marques, P.E., Menezes, G.B., Dagli, M.L., Vanhaecke, T., Rogiers, V., 2014. Primary hepatocytes and their cultures in liver apoptosis research. Arch. Toxicol. 88, 199-212.
Vinken, M., 2015. Adverse outcome pathways and drug-induced liver injury testing. Chem. Res. Toxicol. 28, 1391-1397.
Yoon, M., Blaauboer, B.J., Clewell, H.J., 2015. Quantitative in vitro to in vivo extrapolation (QIVIVE): an essential element for in vitro-based risk assessment. Toxicology 332, 1-3.